3',3',3'-cAAG + H2O = G[3'-5']pA[3'-5']pAp[3'] + H(+)
Rhea reaction RHEA:72863

Left side:
- 3',3',3'-cAAG [cyclic AMP-AMP-GMP(3−)]: CHEBI:143810; formula C30H33N15O19P3, charge -3; SMILES Nc1nc2c(ncn2[C@@H]2O[C@@H]3COP(=O)([O-])O[C@H]4[C@@H](O)[C@H](n5cnc6c(N)ncnc65)O[C@@H]4COP(=O)([O-])O[C@H]4[C@@H](O)[C@H](n5cnc6c(N)ncnc65)O[C@@H]4COP(=O)([O-])O[C@H]3[C@H]2O)c(=O)[nH]1
- H2O [water]: CHEBI:15377; formula H2O, charge 0; SMILES O
Right side:
- G[3'-5']pA[3'-5']pAp[3'] [G[3'-5']pA[3'-5']pAp[3'](4−)]: CHEBI:192532; formula C30H34N15O20P3, charge -4; SMILES Nc1nc2c(ncn2[C@@H]2O[C@H](CO)[C@@H](OP(=O)([O-])OC[C@H]3O[C@@H](n4cnc5c(N)ncnc54)[C@H](O)[C@@H]3OP(=O)([O-])OC[C@H]3O[C@@H](n4cnc5c(N)ncnc54)[C@H](O)[C@@H]3OP(=O)([O-])[O-])[C@H]2O)c(=O)[nH]1
- H(+) [hydron]: CHEBI:15378; formula H, charge 1; SMILES [H+]
Reaction SMILES (left to right): NC1=NC2=C(N=CN2[C@@H]2O[C@@H]3COP(=O)([O-])O[C@H]4[C@@H](O)[C@H](N5C=NC6=C5N=CN=C6N)O[C@@H]4COP(=O)([O-])O[C@H]4[C@@H](O)[C@H](N5C=NC6=C5N=CN=C6N)O[C@@H]4COP(=O)([O-])O[C@H]3[C@H]2O)C(=O)N1.[H]O[H]>>NC1=NC2=C(N=CN2[C@@H]2O[C@H](CO)[C@@H](OP(=O)([O-])OC[C@H]3O[C@@H](N4C=NC5=C4N=CN=C5N)[C@H](O)[C@@H]3OP(=O)([O-])OC[C@H]3O[C@@H](N4C=NC5=C4N=CN=C5N)[C@H](O)[C@@H]3OP(=O)([O-])[O-])[C@H]2O)C(=O)N1.[H+]
Status: approved, chemically balanced.

Enzymes curated in Swiss-Prot (10 proteins, 10 organisms):
- Acinetobacter phage Ac42 (Acinetobacter phage 42): 57B, Anti-CBASS protein Acb1 (E5EYS5; physiological direction left-to-right; experimental; PMID:35395152)
- Caulobacter sp. (strain RHG1): Anti-CBASS protein Acb1 (P0DTK9; physiological direction left-to-right; experimental; PMID:35395152)
- Enterobacteria phage T4 (Bacteriophage T4): 57B, Anti-CBASS protein Acb1 (P04533; physiological direction left-to-right; experimental; PMID:35395152)
- Erwinia phage FBB1: Anti-CBASS protein Acb1 (A0A868BQY3; physiological direction left-to-right; experimental; PMID:35395152)
- Escherichia phage RB16: 57B, Anti-CBASS protein Acb1 (D9ICP2; physiological direction left-to-right; experimental; PMID:35395152)
- Salmonella phage S16 (Salmonella phage vB_SenM-S16): Anti-CBASS protein Acb1 (M1EAP5; physiological direction left-to-right; experimental; PMID:35395152)
- Shigella phage SP18: gp57B, Anti-CBASS protein Acb1 (E3SEW0; physiological direction left-to-right; experimental; PMID:35395152)
- Sphingomonas paeninsulae: D3Y57_19160, Anti-CBASS protein Acb1 (A0A494TJG7; physiological direction left-to-right; experimental; PMID:35395152)
- Vibrio phage KVP40 (isolate Vibrio parahaemolyticus/Japan/Matsuzaki/1991) (KVP40) (Bacteriophage KVP40): 57B, Anti-CBASS protein Acb1 (Q6WHI1; physiological direction left-to-right; experimental; PMID:35395152)
- Yersinia phage phiR1-RT: g142, Anti-CBASS protein Acb1 (I7K316; physiological direction left-to-right; experimental; PMID:35395152)

Literature: PMID:35395152
